1,3-butadiene
Mus musculus, Comparative Toxicogenomics Database, MeSH C031763

1,3-butadiene results in decreased expression of mRNA:
- Aadac, Aadat, Abca17, Abcb11, Abcb4, Abcc2, Acap1, Acot12, Acoxl, Acta2, Adamts6, Adcy1, Adcyap1r1, Adgrg5, Adh4, Adh6-ps1, Adora2a, Afap1l2, Afm, Agap2, Agmat, Agxt, Ahcy, Ahdc1, Ahsg, Aim2, Akna, Alb, Aldh8a1, Aldob, Angptl1, Ank3, Anpep, Ap1s3, Apbb1ip, Aplnr, Apoa2, Apoa5, Apob, Apoc3, Apof, Apoh, Apon, Aqp9, Arhgap15, Arhgap15os, Arhgap17, Arhgap25, Arhgap27os3, Arhgap30, Arhgap4, Arhgap45, Arhgdib, Arid1a, Arl5c, Art2a, Ass1, Asxl3, Atn1, Atp1a3, Atp1b2, Atp8b4, Auts2, Avpr2, B3gnt5, B4galnt1, Bach2, Bach2os, Bahcc1, Bank1, Basp1, Bcl11a, Bcl11b, Bcl3, Bcl6b, Bcl9, Bcl9l, Bdh1, Best3, Bhmt, Bhmt2, Bicra, Bin2, Blk, Brd4, Btg1, Btg2, Btk, Btla, Btnl2, C1qtnf3, C4bp, C8a, C8b, C9, Cacna1d, Cacna1e, Cacna1h, Calb1, Camk1d, Camk4, Camta2, Card11, Card6, Carmn, Carns1, Cass4, Casz1, Cbfa2t3, Ccdc81, Ccdc88b, Ccl22, Ccn1, Ccr2, Ccr3, Ccr5, Ccr6, Ccr7, Cd177, Cd180, Cd19, Cd2, Cd207, Cd209c, Cd22, Cd244a, Cd27, Cd274, Cd28, Cd300a, Cd37, Cd3e, Cd4, Cd48, Cd52, Cd6, Cd69, Cd72, Cd79a, Cd79b, Cd83, Cd8a, Cela2a, Cerkl, Ces2a, Cfap77, Chad, Chrm2, Chst1, Chst10 (PMID 29038090)
- Chst8, Cic, Ciita, Cited2, Clcf1, Cldn2, Clec2g, Clec2i, Clec4a1, Clec4a4, Clip3, Clmn, Cmah, Cmip, Cnn1, Cnr1, Cnr2, Col10a1, Colq, Coro1a, Cpn2, Cps1, Cr2, Creb3l1, Creb3l3, Crtc1, Crtc2, Csf2rb2, Cstad, Ctla4, Ctsw, Ctxn1, Cubn, Cx3cr1, Cxcl12, Cxcl9, Cxcr5, Cxxc5, Cyfip2, Cyp1a2, Cyp2c23, Cyp2c29, Cyp2c37, Cyp2c50, Cyp2c54, Cyp2c70, Cyp2d10, Cyp2d13, Cyp2d40, Cyp2d9, Cyp2j5, Cyp3a11, Cyp3a25, Cyp4a12a, Cyp4a12b, Cyp4f18, Cyyr1, Dagla, Daw1, Dclk2, Ddo, Dennd1c, Dennd4b, Dmgdh, Dnah8, Dnase1l3, Dock11, Dock2, Dock8, Dok3, Dot1l, Dpys, Drc1, Dtx1, Dusp1, Dusp2, Dvl3, Ebf1, Ebi3, Ect2l, Edaradd, Edn1, Efna5, Egr1, Egr3, Eif4ebp2, Elf4, Ell3, Adgre4, Enpp1, Enpp3, Entrep3, Etl4, Evi2, Evi2b, F12, F2, F5, F9, Fabp1, Ripor2, Fam78a, Fbn2, Fbrs, Fbxl7, Fcer2a, Fcho1, Fcmr, Fcrl1, Fcrla, Fga, Fgb, Fgd2, Fgd3, Fgf13, Fgf18, Fgfr4, Fgg, Fgr, Flrt1, Fmnl1, Fndc9, Fos, Fosb, Foxa1, Foxc1, Foxf2, Foxk1, Foxo1, Foxo6, Foxp4, Frmd5, Fscn1, Fstl4, Ftcd, Fus, Fxyd2, Fyb1, G6pc1, Gapt, Gata3, Gata5, Gbp5, Gbp9, Gc, Gcgr, Gdnf, Gfra2, Gigyf1, Gimap3, Gimap7 (PMID 29038090)
- Gipc3, Gjb1, Glyat, Glyctk, Gpr132, Gpr141, Gpr146, Gpr171, Gpr174, Gpr18, Gpr183, Gpr35, Grap2, Grem1, Gse1, Gulo, H2-Ab1, H2-DMb2, H2-Oa, H2-Ob, H2-Q10, Haao, Has2, Hdac7, Hepacam2, Heyl, Hgd, Hhex, Hic1, Hipk2, Hivep3, Hlx, Hnf1b, Hnf4a, Hoxa3, Hpx, Hrg, Hsd17b13, Hsd3b5, Hsh2d, Hspg2, Htr7, Htra3, Htra4, Ido1, Ifi203, Ifi213, Ifi214, Ifi47, Igf2, Igfbp3, Ikzf1, Ikzf3, Il10ra, Il17ra, Il1b, Il21r, Il27ra, Il4i1, Il5ra, Inpp5j, Insl3, Insyn2b, Ipcef1, Iqgap2, Iqsec2, Irag2, Irf2, Irf4, Irf5, Irf8, Irs1, Itga4, Itgae, Itgal, Itgb7, Itk, Jakmip1, Jph2, Jpx, Junb, Kcna3, Kcnab2, Kcnc3, Kcnh2, Kcnma1, Kcnmb1, Kcnn4, Kdm6b, Kif21b, Klf2, Klhl14, Klra3, Klrb1b, Kmo, Kmt2b, Kmt2d, Kynu, Lat, Lat2, Lax1, Lcp2, Lect2, Lef1, Lgr6, Lmo2, Lmod1, Lrrc18, Ltb, Ltb4r1, Ltbp4, Ly86, Ly9, Lyl1, Mafb, Map3k1, Map4k1, Mast3, Mbd6, Mbl2, Mcc, Mcm10, Mcoln2, Mef2c, Mef2d, Mefv, Mical3, Micall2, Mideas, Milr1, Mir1198, Mir125a, Mir125b-1, Mir128-1, Mir128-2, Mir140, Mir143, Mir145a, Mir150, Mir155, Mir204, Mir222, Mir328, Mir423, Mir490, Mir497, Mir599, Mir6385, Mir676, Mir6973a, Mir92-1 (PMID 29038090)
- Mir92-2, Mir92b, Mirt1, Mmp11, Mmp15, Mmp9, Mndal, Mnt, Mpped2, Mrgprf, Mrtfa, Ms4a1, Ms4a2, Ms4a4b, Ms4a4c, Ms4a6c, Mst1, Mtss2, Muc20, Muc5b, Mug1, Mug3-ps, Mup1, Mup10, Mup11, Mup12, Mup13, Mup15, Mup3, Mup16, Mup17, Mup18, Mup19, Mup2, Mup21, Mup7, Mup8, Mup9, Mycn, Myct1, Myh11, Myo1g, Myrf, Mzb1, Nat8f1, Nat8f2, Nav1, Ncf4, Nckap5l, Ncor2, Ncs1, Neurl3, Nfatc1, Nfatc2, Nfic, Nfix, Nfkbid, Nfkbie, Ngfr, Nhlrc4, Nhsl1, Niban3, Nipal1, Nlrc3, Nlrp3, Nod2, Nos1ap, Nr1d1, Nr1i2, Nr2f2, Nr4a1, Nr4a2, Nr4a3, Tec, Nsg2, Ntng2, Ntrk2, Onecut2, Orm2, Osm, Osr1, P2ry10, P2ry10b, P2ry2, Pacsin1, Padi2, Pah, Palm3, Parvb, Pax5, Pced1b, Pde4a, Pdgfb, Pdk2, Pglyrp2, Pgr, Phf11b, Phlda1, Phxr4, Pi16, Pik3c2b, Pik3cd, Pipox, Pkib, Plagl1, Plagl2, Plcg2, Plcl2, Pld4, Plekha6, Plekhg2, Plg, Plxdc1, Plxnd1, Pml, Pom121, Pou2af1, Pou2f2, Ppargc1a, Ppargc1b, Ppp1r13l, Prag1, Prdm1, Prdm16, Prdm8, Prex1, Prkcb, Proc, Proser1, Prox1, Prr12, Prrc2a, Prrc2b, Prrt1, Prrt4, Psd, Psd4, Pstpip2, Ptch2, Ptgir, Ptk2b, Ptpn23, Ptprc, Ptprcap, Ptpro, Nectin1, Ifi209, Pzp2, Rac2, Radil, Rai1, Ralgps2 (PMID 29038090)
- Rasal1, Rasal3, Rasd1, Rasd2, Rasgrp1, Rasgrp3, Rasl10b, Rassf4, Rbm38, Rbp4, Rbpms2, Rdh16, Rdh7, Rel, Rere, Rflna, Rfx7, Rgn, Rgs14, Rgs2, Rhof, Rhoh, Carmil2, Rnase6, Rnf144a, Rnf43, Rnf44, Rrad, Rtp3, Rubcnl, Runx1t1, Runx3, S1pr3, Sap25, Sash3, Satb1, Sbk1, Scara3, Scara5, Scg5, Scgb3a1, Scml4, Sele, Sell, Sema4d, Sema4g, Septin1, Septin6, Serpina1e, Serpina3k, Serpina6, Serpinc1, Serpinf2, Setd1a, Setd1b, Sf3a2, Sgk2, Sh3bp5, Sh3kbp1, Shank1, Sidt1, Siglecg, Sipa1l3, Slain1, Slamf1, Slamf6, Slamf7, Slc10a1, Slc14a1, Slc17a2, Slc17a3, Slc1a2, Slc22a1, Slc22a28, Slc22a3, Slc22a30, Slc25a47, Slc26a10, Slc27a2, Slc27a5, Slc28a2, Slc2a2, Slc2a6, Slc4a10, Slc9a7, Slco1a1, Slco1b2, Slco4a1, Slfn10, Slfn8, Smap2, Snai1, Snai2, Sncaip, Snora61, Snord49a, Snord49b, Snord57, Snord67, Snord89, Snord99, Snx20, Sobp, Socs1, Sorbs2, Sox17, Sox2, Sox7, Sox9, Sp2, Sp5, Spag6, Spib, Spink1, Spns2, Spns3, Spon2, Spred2, Spsb4, Srcin1, Srpk3, Srrm1, Sspo, St6galnac3, St8sia1, St8sia4, Stap1, Stat4, Stk10, Stx11, Sult2a8, Sult3a2, Susd1, Susd3, Syk, Syngap1, Synpo, Synpo2, Syt9, Tagln, Tbc1d10c, Tcf7, Tcf7l1, Tcf7l2, Tcof1, Tdo2, Tekt2, Tent5a, Tespa1, Tet1 (PMID 29038090)
- Tet3, Tgfb1, Tgfb1i1, Tgtp1, Themis, Themis2, Thra, Tiam1, Tifab, Tlcd5, Tle3, Tlr1, Tlr6, Tlr9, Tmc5, Tmc8, Tmem108, Tmem121b, Tmem26, Tmem51os1, Tmem52b, Tmem91, Tmprss6, Tmt1b, Tnfrsf13b, Tnfrsf13c, Tnfsf10, Tnfsf15, Tnrc18, Traf3ip3, Tram2, Treml2, Trerf1, Trim59, Trp53, Trp53i11, Tspan18, Ttc28, Ttc36, Ttr, Ttyh3, Tub, Tubb4a, Ubald1, Ubqln2, Ugt2b1, Ugt2b34, Ugt2b36, Ugt2b38, Ugt2b5, Ugt3a2, Uox, Upb1, Upp2, Vamp2, Vav1, Wdfy4, Wdr95, Whrn, Wipf1, Wipf2, Wiz, Xylt1, Zan, Zbed3, Zbp1, Zc3h12a, Zc3h12d, Zfhx2, Zfhx3, Zfp36, Zfp362, Zfp36l1, Zfp36l2, Zfp385a, Zfp395, Zfp462, Zfp609, Zfp703, Zfp831, Zmiz1, Zmiz2, Zyx (PMID 29038090)
- Atp8b1, Avpr1a, Ca3, Casp3, Cd36, Cryl1, Dnajb11, Fasn, Igfals, Krt18, Lgr5, Lss, Rdx, S100a8, Slc2a3, Slc51a, Srebf1 (PMID 21147608)
- Dnmt1, Dnmt3a (PMID 25237060)
- Dnmt3b, Xrcc1 (PMID 30552462)

1,3-butadiene results in increased expression of mRNA:
- A4galt, Abcb1a, Abcb6, Acss3, Adam7, Adamts9, Adamtsl2, Adm, Aen, Akr1b8, Akr1c14, Akr1c19, Alas1, Aldh1a1, Angptl4, Aox1, Aspn, Atp7b, B4galnt3, Baiap2, Bax, Bcl2l1, Birc5, Blvrb, Calca, Cars1, Cbr3, Ccdc183, Ccl27b, Ccl6, Ccn2, Ccnb1, Ccnb2, Cd163, Cdca3, Cdk1, Cdkn1c, Cdkn3, Cenpf, Cenph, Ces1a, Ces1b, Ces1d, Ces1f, Ces1g, Chac1, Chi3l1, Chia1, Chit1, Ckap2, Clca1, Clec11a, Clec12b, Cnga2, Col22a1, Cpxm1, Cry1, Crym, Ctla2a, Cyp1a1, Cyp2b10, Ddias, Dnajb3, Dnmt3l, Doc2b, Ect2, Eda2r, Efna3, Egfem1, Eid3, Esco2, Fam107a, Fam180a, Fam3b, Fas, Fgfbp1, Fibin, Fjx1, Fkbp14, Fkbp5, Fmo2, Fmo4, Fst, Gclm, Gdf15, Gdpd1, Ggt1, Glul, Gpr137c, Gpr156, Gprc6a, Gpx2, Grhl1, Gsta3, Gstm1, Gstp1, Gstp2, Gtse1, Gypa, H2bc18, Hecw2, Hif3a, Hmmr, Hpgd, Igf2bp1, Il11ra2, Il36g, Iqgap3, Jdp2, Kcnk1, Kif18a, Kif18b, Kif2c, Klf15, Klf9, Klhl2, Kntc1, Krt4, Lims2, Lipf, Lonrf3, Lpin2, Lyve1, Lyz1, Lyz2, Maff, Map3k6, Marco, Mcf2l, Mcmdc2, Mettl21e, Mgst1, Mgst3, Mir136, Mir144, Mir193b, Mir19b-1, Mir19b-2, Mir200a, Mir22, Mir24-1, Mir24-2, Mir29b-1, Mir29b-2, Mir29c, Mir30c-2, Mir32, Mir331, Mir34a, Mir351 (PMID 29038090)
- Mir449a, Mir449c, Mir8114, Mirlet7i, Mpp3, Mt1, Mt2, Mthfd2, Mxd4, Myrip, Nmb, Nqo1, Osgin1, Pappa2, Pbk, Pcdh20, Pex11a, Phlda3, Piwil4, Pla1a, Plekhf1, Plxna2, Poc1a, Prc1, Prcd, Prdx6, Ptgs1, Pxdc1, Rab3c, Rad51ap1, Ramp3, Rgcc, Rhag, Rorc, Ros1, S100g, Sapcd2, Selenbp1, Selenbp2, Sema7a, Sgk1, Sgo2a, Sgsm3, Slc10a6, Slc22a12, Slc22a5, Slc25a33, Slc26a4, Slc40a1, Slc6a2, Slc7a11, Snca, Snhg11, Spc24, Srxn1, Stbd1, Stt3b, Sult1a1, Sytl5, Tcf19, Tcf23, Tcn2, Tent5b, Tfrc, Tg, Tmc7, Tmem205, Top2a, Tpx2, Trarg1, Trim10, Tro, Trp53inp1, Tsc22d3, Tsku, Tspan11, Uchl1, Ugt1a1, Ugt1a10, Ugt1a2, Ugt1a5, Ugt1a6a, Ugt1a6b, Ugt1a7c, Ugt1a9, Vmn2r13, Wee1, Wfdc21, Wfdc6b, Zbtb16, Zbtb8b, Zfp418 (PMID 29038090)
- Abcb11, Cdkn1a, Hmox1, Slc39a6, Txnrd1 (PMID 21147608)
- Ezh2, Kat2b, Kat8, Sirt1 (PMID 25237060)

1,3-butadiene affects the expression of mRNA:
- Mgmt, Mpg (PMID 30552462)
- Gclc (PMID 29038090)

1,3-butadiene results in increased mutagenesis of gene:
- Hras, Kras (PMID 11397402)
- Hprt1 (PMID 20017413)

1,3-butadiene results in decreased expression of protein:
- Dnmt1, Suv39h1 (PMID 21147608)

1,3-butadiene metabolite results in increased mutagenesis of gene:
- Hprt1 (PMID 20017413)

1,3-butadiene results in increased expression of protein:
- Kdm4a (PMID 21147608)

Interactions in context:
- 1,2-dichloroethylene inhibits the reaction [CYP2E1 protein results in increased oxidation of 1,3-butadiene] (PMID 10828257)
- 1-aminobenzotriazole inhibits the reaction [CYP2E1 protein results in increased oxidation of 1,3-butadiene] (PMID 10828257)
- CYP2E1 protein results in increased oxidation of 1,3-butadiene (PMID 10828257)
- EPHX1 gene mutant form results in increased susceptibility to 1,3-butadiene (PMID 12929123, 16730686)
- XPC gene mutant form results in increased susceptibility to 1,3-butadiene (PMID 16730686)

Effects on cell and tissue processes:
- 1,3-butadiene affects amino acid biosynthetic process, in Lung (PMID 34648870)
- [1,3-butadiene affects amino acid biosynthetic process] which results in decreased abundance of trimethyllysine, in Lung (PMID 34648870)
- [1,3-butadiene affects amino acid biosynthetic process] which results in increased abundance of Histidine, in Lung (PMID 34648870)
- 1,3-butadiene affects C21-steroid hormone metabolic process, in Lung (PMID 34648870)
- [1,3-butadiene affects C21-steroid hormone metabolic process] which results in decreased abundance of Androsterone, in Lung (PMID 34648870)
- [1,3-butadiene affects C21-steroid hormone metabolic process] which results in decreased abundance of Cholesterol, in Lung (PMID 34648870)
- [1,3-butadiene affects C21-steroid hormone metabolic process] which results in decreased abundance of Estradiol, in Lung (PMID 34648870)
- [1,3-butadiene affects C21-steroid hormone metabolic process] which results in decreased abundance of Hydroxycholesterols, in Lung (PMID 34648870)
- [1,3-butadiene affects C21-steroid hormone metabolic process] which results in decreased abundance of Testosterone, in Lung (PMID 34648870)
- 1,3-butadiene affects carbohydrate metabolic process, in Lung (PMID 34648870)
- [1,3-butadiene affects carbohydrate metabolic process] which results in increased abundance of Cytidine Monophosphate N-Acetylneuraminic Acid, in Lung (PMID 34648870)
- [1,3-butadiene affects carbohydrate metabolic process] which results in increased abundance of Guanosine Diphosphate Fucose, in Lung (PMID 34648870)
- [1,3-butadiene affects carbohydrate metabolic process] which results in increased abundance of Uridine Diphosphate Glucose, in Lung (PMID 34648870)
- 1,3-butadiene results in increased chromatin remodeling, in Lung (PMID 29038090)
- 1,3-butadiene results in decreased cytochrome-c oxidase activity, in Liver, Mitochondria (PMID 28082109)
- [1,3-butadiene results in decreased cytochrome-c oxidase activity] which results in increased activity of CYP2E1 protein, in Liver, Mitochondria (PMID 28082109)
- 1,3-butadiene affects cytosine metabolic process, in Lung (PMID 34648870)
- [1,3-butadiene affects cytosine metabolic process] which results in decreased abundance of Cytosine, in Lung (PMID 34648870)
- 1,3-butadiene results in increased DNA modification, in Lung (PMID 29038090, 30990016)
- 1,3-butadiene results in increased DNA modification, in Liver (PMID 30990016)
- 1,3-butadiene results in increased DNA modification, in Kidney (PMID 30990016)
- [1,3-butadiene results in increased DNA modification] which results in increased abundance of N7-(2,3,4-trihydroxybut-1-yl)-guanine, in Lung (PMID 29038090, 30990016)
- [1,3-butadiene results in increased DNA modification] which results in increased abundance of N7-(2,3,4-trihydroxybut-1-yl)-guanine, in Liver (PMID 30990016)
- [1,3-butadiene results in increased DNA modification] which results in increased abundance of N7-(2,3,4-trihydroxybut-1-yl)-guanine, in Kidney (PMID 30990016)
- 1,3-butadiene affects fatty acid metabolic process, in Lung (PMID 34648870)
- [1,3-butadiene affects fatty acid metabolic process] which results in decreased abundance of Oleic Acid, in Lung (PMID 34648870)
- [1,3-butadiene affects fatty acid metabolic process] which results in decreased abundance of Palmitic Acid, in Lung (PMID 34648870)
- [1,3-butadiene affects fatty acid metabolic process] which results in increased abundance of oleoyl-coenzyme A, in Lung (PMID 34648870)
- [1,3-butadiene affects fatty acid metabolic process] which results in increased abundance of Palmitoyl Coenzyme A, in Lung (PMID 34648870)
- 1,3-butadiene affects glycolytic process, in Lung (PMID 34648870)
- [1,3-butadiene affects glycolytic process] which results in increased abundance of fructose-1,6-diphosphate, in Lung (PMID 34648870)
- [1,3-butadiene affects glycolytic process] which results in increased abundance of Glyceraldehyde 3-Phosphate, in Lung (PMID 34648870)
- [1,3-butadiene affects glycolytic process] which results in increased abundance of glycerate 1,3-biphosphate, in Lung (PMID 34648870)
- [1,3-butadiene affects glycolytic process] which results in increased abundance of Phosphoenolpyruvate, in Lung (PMID 34648870)
- [1,3-butadiene affects glycolytic process] which results in increased abundance of Pyruvic Acid, in Lung (PMID 34648870)
- 1,3-butadiene affects glycosphingolipid metabolic process, in Lung (PMID 34648870)
- [1,3-butadiene affects glycosphingolipid metabolic process] which results in decreased abundance of safingol, in Lung (PMID 34648870)
- [1,3-butadiene affects glycosphingolipid metabolic process] which results in decreased abundance of Sphingosine, in Lung (PMID 34648870)
- [1,3-butadiene affects glycosphingolipid metabolic process] which results in increased abundance of phosphorylethanolamine, in Lung (PMID 34648870)
- 1,3-butadiene affects glycosylation, in Lung (PMID 34648870)
- 1,3-butadiene affects histone H3-K27 trimethylation, in Kidney (PMID 30552462)
- 1,3-butadiene results in increased histone H3-K27 trimethylation, in Liver (PMID 30552462)
- 1,3-butadiene results in decreased histone H3-K56 acetylation, in Lung (PMID 25237060)
- 1,3-butadiene affects histone H3-K9 trimethylation, in Kidney (PMID 30552462)
- 1,3-butadiene results in increased histone H3-K9 trimethylation, in Liver (PMID 30552462)
- 1,3-butadiene affects histone H4-K20 trimethylation, in Kidney (PMID 25237060, 30552462)
- 1,3-butadiene results in decreased histone H4-K20 trimethylation, in Liver (PMID 30990016)
- 1,3-butadiene results in increased histone H4-K20 trimethylation, in Kidney (PMID 30552462)
- 1,3-butadiene results in decreased NADH dehydrogenase (ubiquinone) activity, in Liver, Mitochondria (PMID 28082109)
- [1,3-butadiene results in decreased NADH dehydrogenase (ubiquinone) activity] which results in increased activity of CYP2E1 protein, in Liver, Mitochondria (PMID 28082109)
- 1,3-butadiene results in increased negative regulation of histone H3-K27 acetylation, in Lung (PMID 30990016)
- 1,3-butadiene results in increased negative regulation of histone H3-K9 trimethylation, in Lung (PMID 30990016)
- 1,3-butadiene results in increased negative regulation of histone H3-K9 trimethylation, in Kidney (PMID 30990016)
- 1,3-butadiene results in increased negative regulation of histone H4-K16 acetylation, in Lung (PMID 25237060)
- 1,3-butadiene results in increased positive regulation of histone H3-K27 acetylation, in Liver (PMID 25237060)
- 1,3-butadiene results in increased positive regulation of histone H3-K27 trimethylation, in Kidney (PMID 25237060)
- 1,3-butadiene results in increased positive regulation of histone H3-K9 trimethylation, in Kidney (PMID 25237060)
- 1,3-butadiene affects regulation of DNA demethylation, in Liver (PMID 25237060)
- 1,3-butadiene affects regulation of DNA demethylation, in Lung (PMID 25237060)
- 1,3-butadiene affects sterol metabolic process, in Lung (PMID 34648870)
- 1,3-butadiene results in decreased succinate dehydrogenase (ubiquinone) activity, in Liver, Mitochondria (PMID 28082109)
- [1,3-butadiene results in decreased succinate dehydrogenase (ubiquinone) activity] which results in increased activity of CYP2E1 protein, in Liver, Mitochondria (PMID 28082109)
- 1,3-butadiene affects tricarboxylic acid cycle, in Lung (PMID 34648870)
- [1,3-butadiene affects tricarboxylic acid cycle] which results in increased abundance of fumaric acid, in Lung (PMID 34648870)
- [1,3-butadiene affects tricarboxylic acid cycle] which results in increased abundance of isocitric acid, in Lung (PMID 34648870)
- [1,3-butadiene affects tricarboxylic acid cycle] which results in increased abundance of Ketoglutaric Acids, in Lung (PMID 34648870)
- [1,3-butadiene affects tricarboxylic acid cycle] which results in increased abundance of malic acid, in Lung (PMID 34648870)
- 1,3-butadiene affects uracil metabolic process, in Lung (PMID 34648870)
- [1,3-butadiene affects uracil metabolic process] which results in decreased abundance of dihydrouracil, in Lung (PMID 34648870)
